Major pathways of lipid metabolism in yeast
Genome-wide screen for inositol auxotrophy in Saccharomyces cerevisiae implicates lipid metabolism in stress response signaling. Manuel J. Villa-García, et al. Mol Genet Genomics. ;285(2):125-149. PMC3037835, F5

Major pathways of lipid metabolism in yeast. The pathways are color coded: (tan) glycerophospholipid pathway (violet) glycerol pathway, (yellow) phosphoinositides and inositol phosphates pathway, (blue) ceramide and sphingolipid pathway and (gray) sterol and TAG pathways. Solid arrows represent routes of metabolic conversion. Dotted lines represent multistep metabolic conversions. The names of structural genes (italicized) encoding enzymes catalyzing specific metabolic conversions are shown adjacent to arrows. An asterisk next to the gene name indicates genes regulated by inositol. Mutations in genes colored in green confer an overproduction of inositol (Opi−) phenotype due to elevated PA levels (). Mutations in genes colored in red confer an Ino− phenotype. An allele of the essential PIS1 gene (white letters on red background) has an Ino− phenotype. Genes enclosed in a rectangle are essential. Metabolites are indicated in plain text: DHAP dihydroxyacetone phosphate, DHA dihydroxyacetone, Gro-3-P glycerol 3-phosphate, G-6-P glucose 6-phosphate, I-3-P inositol 3-phosphate, lyso-PA lyso-phosphatidic acid, PA phosphatidic acid, DAG diacylglycerol, TAG triacylglycerol, CDP-DAG cytidine-diphosphate diacylglycerol, PS phosphatidylserine, PE phosphatidylethanolamine, SAM S-adenosyl methionine, PMME phosphatidyl-N-monomethylethanolamine, PDME phosphatidyl-N,N-dimethylethanolamine, PC phosphatidylcholine, Gro-PCho glycerophosphocholine, FFA free fatty acids, CDP-Cho cytidine-diphosphate-choline, Cho-P choline-phosphate, PI phosphatidylinositol, PI3P phosphatidylinositol 3-phosphate, PI4P phosphatidylinositol 4-phosphate, PI(3,5)P2, phosphatidylinositol 3,5-bisphosphate, PI(4,5)P2, phosphatidylinositol 4,5-bisphosphate, IP3 inositol 1,4,5-triphosphate, IP5 inositol 1,3,4,5,6-pentakisphosphate, IP6 inositol 1,2,3,4,5,6-hexakisphosphate, IP7 diphosphoinositol pentakisphosphate, IP8 bis-diphosphoinositol tetrakisphosphate, 3-KDHS 3-ketodihydrosphingosine, DHS dihydrosphingosine, PHS phytosphingosine, DHSP dihydrosphingosine 1-phosphate, PHSP phytosphingosine 1-phosphate, E-P ethanolamine-phosphate, α-HPhyto-Cer alpha-hydroxyphytoceramide, IPC inositol-phosphoceramide, MIPC mannose-inositol-phosphoceramide, M(IP)2C mannosyl-diinositol-phosphorylceramide

Candidate Homo sapiens genes, from OCR of the figure and alias matching: GPD2, FEN1, IDI1, GPT2, CDS1, PSD2, PI3, CSH1, PC, PLD1, MIP, PLB1
